sycp2 (ZFIN:ZDB-GENE-090313-237)
Organism: Danio rerio
Type: Gene Ontology causal activity model

Annotated activities:
- sycp2 acts causally upstream of or within meiotic recombination checkpoint signaling [mutant phenotype: PMID 21594953]
- sycp2 acts causally upstream of or within male meiosis I [mutant phenotype: PMID 21594953]